MNXR187219: reaction in the MetaNetX namespace

Reaction: bisanhydrobacterioruberin = C.p.473
Mass and charge balanced.
Compounds:
- bisanhydrobacterioruberin (MNXM147440; chebi:87121), C50H72O2, charge 0, SMILES CC(C)=CC[C@@H](/C=C/C(C)=C/C=C/C(C)=C/C=C/C(C)=C/C=C/C=C(C)/C=C/C=C(C)/C=C/C=C(C)/C=C/[C@H](CC=C(C)C)C(C)(C)O)C(C)(C)O
- C.p.473 (MNXM818733; metacycM:CPD-20666), C50H72O2, charge 0, SMILES CC(C)=CC[C@@H](/C=C/C(C)=C/C=C/C(C)=C/C=C/C(C)=C/C=C/C=C(C)/C=C/C=C(C)/C=C/C1=C(C)CCC(C/C=C(\C)CO)C1(C)C)C(C)(C)O
EC numbers: 5.5.1.M11

The same reaction in each source database:
- MetaCyc RXN-19170: bisanhydrobacterioruberin => C.p.473
- ModelSEED rxn47016: 2,2'-bis-(3-methylbut-2-enyl)-3,4,3',4'-tetradehydro-1,2,1',2'-tetrahydro-psi,psi-carotene-1,1-diol = 2-(4-hydroxy-3-methylbut-2-enyl)-2'-(3-methylbut-2-enyl)-3',4'-didehydro-1',2'-dihydro-beta,psi-caroten-1'-ol
